# hsa-miR-6838-3p

Organism: Homo sapiens
Source: miRTarBase
Content: experimentally tested microRNA to target interactions; genes are those of the organism named

Weak evidence from HITS-CLIP, PMID 19536157 (3):
- DHODH (dihydroorotate dehydrogenase (quinone))
- FBXL20 (F-box and leucine rich repeat protein 20)
- FMNL3 (formin like 3)

Weak evidence from HITS-CLIP, PMID 21572407 (1):
PNPT1

Weak evidence from HITS-CLIP, PMID 23313552 (1):
ACBD5

Weak evidence from HITS-CLIP, PMID 23824327 (14):
PGK1, TMEM50A, ASB8, EDARADD, EID1, RAB19, FZD2, SENP8, ANO7, RBL1, RALGAPB, LINC02872, PI4K2A, TM4SF20

Weak evidence from HITS-CLIP, PMID 24906430 (1):
ABLIM1

Weak evidence from HITS-CLIP, PMID 27418678 (2):
- TMEM182 (transmembrane protein 182)
- ACTC1 (actin alpha cardiac muscle 1)

Weak evidence from PAR-CLIP, PMID 20371350 (2):
TAF7 ATXN3

Weak evidence from PAR-CLIP, PMID 21572407 (1):
CASZ1

Weak evidence from PAR-CLIP, PMID 22012620 (3):
DDX6 NUFIP2 PHF5A

Weak evidence from PAR-CLIP, PMID 22100165 (3):
ARK2C, ERP44, RGS6

Weak evidence from PAR-CLIP, PMID 23446348 (1):
PEX13

Weak evidence from PAR-CLIP, PMID 23592263 (7):
- GNAS (GNAS complex locus)
- H2AZ1 (H2A.Z variant histone 1)
- YWHAE (tyrosine 3-monooxygenase/tryptophan 5-monooxygenase activation protein epsilon)
- KHSRP (KH-type splicing regulatory protein)
- REL (REL proto-oncogene, NF-kB subunit)
- RSRC2 (arginine and serine rich coiled-coil 2)
- CALR (calreticulin)

Weak evidence from PAR-CLIP, PMID 24398324 (2):
ORC4, ODF2L

Weak evidence from PAR-CLIP, PMID 26701625 (8):
- BCL9L (BCL9 like)
- FBRS (fibrosin)
- BCL2L1 (BCL2 like 1)
- CTSA (cathepsin A)
- GPAT4 (glycerol-3-phosphate acyltransferase 4)
- CLDN4 (claudin 4)
- ZSWIM4 (zinc finger SWIM-type containing 4)
- ATXN1L (ataxin 1 like)

Weak evidence from PAR-CLIP, PMID 27292025 (5):
CLASP1, MARVELD1, NDNF, NFE2L1, ROPN1B
